PDGFRA: innate immunity interactions
Curated in InnateDB. Organism: Homo sapiens.

FOXO1 interacts with PDGFRA (transcriptional regulation). chromatin immunoprecipitation assay, epithelial cell, neuroblastoma cell line, PMID 22411791
PDGFRA interacts with FOXO3 (transcriptional regulation). chromatin immunoprecipitation assay, epithelial cell, neuroblastoma cell line, PMID 22411791
PDGFRA interacts with FOXO4 (transcriptional regulation). chromatin immunoprecipitation assay, epithelial cell, neuroblastoma cell line, PMID 22411791
Phosphorylation of PDGFRA by SRPK1 (phosphorylation reaction; SRPK1 as enzyme, PDGFRA as enzyme target). protein kinase assay, PMID 23602568
SLC9A3R1 interacts with PDGFRA (physical association). affinity chromatography technology, PMID 11046132; x-ray crystallography, PMID 11882663